OR4K5 (Homo sapiens): relations recorded in Comparative Toxicogenomics Database
Gene-to-gene relations here were derived automatically, often by joining two papers through a shared chemical. They need not mean that one gene acts on the other.

OR4K5 is affected by CGP 52608 [PMID 28238834]; aflatoxin B1 [PMID 27153756]; benzo[a]pyrene [PMID 27901495]; bisphenol A [PMID 31601247].
OR4K5 is in a complex with RORA.